Curated chemical-gene interactions, Comparative Toxicogenomics Database
Organism: Rattus norvegicus

The compound results in increased expression of mRNA:
- Star (PMID 29881411)

Interactions in context:
- Diazinon inhibits the reaction [the compound results in increased expression of STAR mRNA] (PMID 29881411)

Compound: PMSG-HCG (MeSH C036835)
